Automatic matches of the figure's words to Homo sapiens gene names (unchecked): LRRC47, SLMAP, PPP2R1B, POLR3E, MTMR3, MED10, EXOSC8, HELZ, MED6, GTF2H1, FHOD1, MED21, DDX3X, DDX20, SPAG7, SMN2, SMN1, CCNL2, NUP50, PRRC2B, RNF114, ELP4, UBE2W, UHRF1, MDM4, MECOM, RNF14, EPC1, PNO1, KRT18, MTF1, MEAF6, RNASEL, BTG1, DUSP16
Automatic matches of the figure's words to Mus musculus gene names (unchecked): Lrrc47, Slmap, Ppp2r1b, Polr3e, Mtmr3, Med10, Exosc8, Helz, Med6, Gtf2h1, Fhod1, Med21, Ddx3x, Ddx20, Spag7, Smn1, Ccnl2, Nup50, Prrc2b, Rnf114, H1, Elp4, Ube2w, Uhrf1, Mdm4, Mecom, Rnf14, Epc1, Pno1, Krt18, Mtf1, Meaf6, Rnasel, Btg1, Dusp16

Caption: The 2911 genes showing differential regulation were associated within networks using Ingenuity Pathway Analysis. In this figure the two networks with the highest score are presented. They are respectively associated with gene expression and RNA Post-Transcriptional Modification (A), or with gene expression (B) biological functions. Lines between gene products represent known interactions, with solid lines representing direct interactions and dashed lines representing indirect interactions. Genes showing up-regulation of expression levels in response to CYN exposure are in red, while down-regulated genes are in green.
Paper: Modulation of Chromatin Remodelling Induced by the Freshwater Cyanotoxin Cylindrospermopsin in Human Intestinal Caco-2 Cells. Antoine Huguet, et al. PLoS One. 2014;9(6):e99121. PMC4055761, F3
Pathway figure: Chromatin Remodelling Induced by the Freshwater Cyanotoxin Cylindrospermopsin in Human Intestinal Caco-2 Cells
